The sterol biosynthetic pathway in yeast
Dap1p, a Heme-Binding Protein That Regulates the Cytochrome P450 Protein Erg11p/Cyp51p in Saccharomyces cerevisiae. Julia C. Mallory, et al. Mol Cell Biol. 2005 Mar;25(5):1669-1679. PMC549369, F1

The sterol biosynthetic pathway in yeast. Following conversion of acetyl coenzyme A to squalene (), the later stages of ergosterol synthesis convert squalene to the final product of the pathway, ergosterol. A key step in this process, the demethylation of lanosterol, is catalyzed by Erg11p. Erg11p is the target of the antifungal drugs itraconazole and fluconazole, and earlier work by Hand et al. () suggested that Dap1p also targets Erg11p. Cyb5p also contributes to Erg11p activation in vitro () (dashed line). In dap1Δ mutants, squalene and lanosterol are elevated while zymosterol is decreased (). In addition, dap1Δ mutants are sensitive to itraconazole (). Episterol and ergosta-5,7-dienol are downstream metabolites of lanosterol.
